Reaction class: C1b-C1c:*-O1a:C1b+C2b-C1b+C2b
KEGG reaction class RC01712 (atom-type changes at the reaction centre, the different atoms and the matched atoms)

[Substrate-product pairs]
- Arachidonate / 16(R)-HETE
- Squalene / Hydroxysqualene
- Myrcene / (R)-Ipsdienol
- Gluconapin / Progoitrin

[Reactions]
- Arachidonate + Oxygen + NADPH + H+ <=> 16(R)-HETE + NADP+ + H2O (R07054)
- Myrcene + [Reduced NADPH---hemoprotein reductase] + Oxygen <=> (R)-Ipsdienol + [Oxidized NADPH---hemoprotein reductase] + H2O (R11055)
- Squalene + FAD + H2O <=> Hydroxysqualene + FADH2 (R11401)
- Gluconapin <=> Progoitrin (R13777)

[Pathways]
- Arachidonic acid metabolism (rn00590)
- Monoterpenoid biosynthesis (rn00902)
- Glucosinolate metabolism (rn00966)
- Biosynthesis of secondary metabolites (rn01110)

[Orthologs]
- cytochrome P450 family 2 subfamily C [EC:1.14.14.1] (K07413)
- ipsdienol synthase [EC:1.14.14.31] (K21069)
- 3-butenylglucosinolate 2-hydroxylase (K29296)
